Gene cluster studied by experiment.
Organism: uncultured bacterium
Genome: LR131284.1, 577-44510
Loci: VDS02648.1-VDS02683.1
Evidence: fosmid library screen, lectin binding assay
PMID: 31275257

Genes in order:

VDS02648.1, 578-1651 (-): Mobile element protein
VDS02649.1, 2096-3718 (-): CAZyme, CBM93 + GH33
VDS02650.1, 3734-4117 (-): Protein yjgK
VDS02651.1, 4200-5438 (-): transporter, TC 2.A.1.32.1
VDS02652.1, 5477-6661 (-): N-acylglucosamine 2-epimerase
VDS02653.1, 6672-7589 (-): N-acetylneuraminate lyase
VDS02654.1, 7681-8763 (-): Sialic acid-induced transmembrane protein YjhT(NanM), possible mutarotase
VDS02655.1, 9063-10271 (+): transcription factor, MarR,DBD-SUPERFAMILY + 0043935
VDS02656.1, 10334-10543 (-): transcription factor, HTH_3,DBD-SUPERFAMILY + 0043143
VDS02657.1, 10550-10792 (-): hypothetical protein
VDS02658.1, 10807-11259 (-): hypothetical protein
VDS02659.1, 11271-11918 (-): FIG00403233: hypothetical protein
VDS02660.1, 11935-12507 (-): FIG00403233: hypothetical protein
VDS02661.1, 12536-13405 (-): transporter, TC 9.B.2.1.5
VDS02662.1, 13431-13751 (-): FIG00405022: hypothetical protein
VDS02663.1, 14286-17702 (+): CAZyme, CBM67 + GH78
VDS02664.1, 17783-18676 (-): transcription factor, HTH_AraC,HTH_AraC,DBD-SUPERFAMILY + 0036286,DBD-SUPERFAMILY + 0035607
VDS02665.1, 18651-18812 (-): hypothetical protein
VDS02666.1, 18839-20317 (+): Rhamnulokinase
VDS02667.1, 20324-21577 (+): L-rhamnose isomerase
VDS02668.1, 21643-22653 (+): transporter, TC 2.A.7.6.1
VDS02669.1, 22680-23489 (+): Rhamnulose-1-phosphate aldolase
VDS02670.1, 23522-24676 (+): Lactaldehyde reductase
VDS02671.1, 24897-25802 (-): Serine acetyltransferase
VDS02672.1, 25891-26022 (+): hypothetical protein
VDS02673.1, 26102-28252 (-): 3'-to-5' exoribonuclease RNase R
VDS02674.1, 28401-29303 (+): transporter, TC 2.A.4.7.2
VDS02675.1, 29308-30318 (+): NAD-dependent epimerase/dehydratase family protein
VDS02676.1, 30309-31289 (+): FIG00403590: hypothetical protein
VDS02677.1, 31304-32311 (-): tRNA dihydrouridine synthase B
VDS02678.1, 32352-33650 (+): Collagenase precursor
VDS02679.1, 33933-35429 (+): FIG00409117: hypothetical protein
VDS02680.1, 35430-36479 (-): tRNA-specific 2-thiouridylase MnmA
VDS02681.1, 36490-39228 (-): CAZyme, GH3
VDS02682.1, 39750-42053 (+): CAZyme, GH115
VDS02683.1, 42405-44510 (+): CAZyme, GH97

This is host glycan degradation locus of uncultured bacterium (PUL0105).